An enzyme

[Reaction]
- D-lyxose = D-xylulose

[Reactions in KEGG]
- D-Xylulose <=> D-Lyxose (R01898)

[Substrates]
- D-lyxose

[Products]
- D-xylulose

[Pathways]
- Pentose and glucuronate interconversions (map00040)

Name of this enzyme: D-lyxose ketol-isomerase
EC 5.3.1.15
Class: Isomerases > Intramolecular oxidoreductases > Interconverting aldoses and ketoses, and related compounds
Systematic name: D-lyxose aldose-ketose-isomerase
Also called: D-lyxose isomerase; D-lyxose ketol-isomerase

[Orthologs]
- D-lyxose ketol-isomerase (lyxA, K09988)

[History]
- EC 5.3.1.15 created 1972

[References]
- ANDERSON RL and ALLISON DP. PURIFICATION AND CHARACTERIZATION OF D-LYXOSE ISOMERASE. J Biol Chem 240:2367-72 (1965) PMID:14304839
